Reaction: Unknown (MNXM1104963) + NADP(+) (MNXM5) = benzylideneacetone (MNXM731025) + NADPH (MNXM738702)
Not balanced or not checked.

The same reaction in each source database:
- SABIO-RK: NADPH + Benzalacetone = Unknown + NADP+

Names: carbonyl reductase (NADPH); alcohol dehydrogenase (NADP(+))
EC numbers: 1.1.1.184 (carbonyl reductase (NADPH)); 1.1.1.2 (alcohol dehydrogenase (NADP(+)))
Source identifiers: SABIO-RK 9938
MetaNetX MNXR134129
